MNXR157305: FAD 4

Reaction: Docosanoyl-CoA (MNXM1092918) + FAD (MNXM1364149) + CoA (MNXM727276) + NAD(+) (MNXM8) = 1-eicosanoyl-CoA (MNXM1092948) + NADH (MNXM10) + acetyl-CoA (MNXM1104266) + FADH2 (MNXM1105762)
Not balanced or not checked.

The same reaction in each source database:
- BiGG FAD_4 (FAD 4): Acetyl-CoA + Flavin adenine dinucleotide reduced + Nicotinamide adenine dinucleotide - reduced + 1-eicosanoyl-CoA = Coenzyme A + Flavin adenine dinucleotide oxidized + Nicotinamide adenine dinucleotide + Docosanoyl-CoA
